microRNA: hsa-miR-4680-5p
Species: Homo sapiens
Database: miRTarBase
Content: experimentally tested microRNA to target interactions; genes are those of the organism named

Weak evidence from HITS-CLIP, PMID 19536157 (6):
SIRPB2, NFATC2IP, EFHB, RGP1, PURA, BFAR

Weak evidence from HITS-CLIP, PMID 22927820 (1):
- STAC2 (SH3 and cysteine rich domain 2)

Weak evidence from HITS-CLIP, PMID 23313552 (9):
- C5AR2 (complement C5a receptor 2)
- CACUL1 (CDK2 associated cullin domain 1)
- DNAJC10 (DnaJ heat shock protein family (Hsp40) member C10)
- FKBP14 (FKBP prolyl isomerase 14)
- IYD (iodotyrosine deiodinase)
- KLHL7 (kelch like family member 7)
- MLLT1 (MLLT1 super elongation complex subunit)
- OSCAR (osteoclast associated Ig-like receptor)
- PARP15 (poly(ADP-ribose) polymerase family member 15)

Weak evidence from HITS-CLIP, PMID 23706177 (4):
GTF3C6, PSD4, SLC19A3, ZNF383

Weak evidence from HITS-CLIP, PMID 23824327 (69):
- ADK (adenosine kinase)
- AGO3 (argonaute RISC catalytic component 3)
- ANKRD36 (ankyrin repeat domain 36)
- ARK2C (arkadia (RNF111) C-terminal like ring finger ubiquitin ligase 2C)
- ARL3 (ARF like GTPase 3)
- ARMH3 (armadillo like helical domain containing 3)
- ATCAY (ATCAY kinesin light chain interacting caytaxin)
- BLOC1S3 (biogenesis of lysosomal organelles complex 1 subunit 3)
- C15orf40 (chromosome 15 open reading frame 40)
- C2orf68 (chromosome 2 open reading frame 68)
- CACNB2 (calcium voltage-gated channel auxiliary subunit beta 2)
- CARHSP1 (calcium regulated heat stable protein 1)
- CASTOR2 (cytosolic arginine sensor for mTORC1 subunit 2)
- CREG2 (cellular repressor of E1A stimulated genes 2)
- CRKL (CRK like proto-oncogene, adaptor protein)
- CYB5D1 (cytochrome b5 domain containing 1)
- EIF2A (eukaryotic translation initiation factor 2A)
- EMP2 (epithelial membrane protein 2)
- ERN1 (endoplasmic reticulum to nucleus signaling 1)
- FBLIM1 (filamin binding LIM protein 1)
- FLVCR1 (FLVCR choline and heme transporter 1)
- FXN (frataxin)
- GABPB1 (GA binding protein transcription factor subunit beta 1)
- GAN (gigaxonin)
- GATAD1 (GATA zinc finger domain containing 1)
- HACD4 (3-hydroxyacyl-CoA dehydratase 4)
- HARBI1 (harbinger transposase derived 1)
- HES2 (hes family bHLH transcription factor 2)
- HSPA4L (heat shock protein family A (Hsp70) member 4 like)
- IDE (insulin degrading enzyme)
- ITPRIPL2 (ITPRIP like 2)
- IVD (isovaleryl-CoA dehydrogenase)
- KCNK5 (potassium two pore domain channel subfamily K member 5)
- KCNN3 (potassium calcium-activated channel subfamily N member 3)
- KLF8 (KLF transcription factor 8)
- LACTB (lactamase beta)
- MAPK14 (mitogen-activated protein kinase 14)
- NCR3LG1 (natural killer cell cytotoxicity receptor 3 ligand 1)
- NUBPL (NUBP iron-sulfur cluster assembly factor, mitochondrial)
- OPA3 (outer mitochondrial membrane lipid metabolism regulator OPA3)
- PDE6A (phosphodiesterase 6A)
- PDLIM3 (PDZ and LIM domain 3)
- PIGG (phosphatidylinositol glycan anchor biosynthesis class G (EMM blood group))
- PLSCR1 (phospholipid scramblase 1)
- POU3F1 (POU class 3 homeobox 1)
- RAB1A (RAB1A, member RAS oncogene family)
- RBBP4 (RB binding protein 4, chromatin remodeling factor)
- RPP14 (ribonuclease P/MRP subunit p14)
- RTL10 (retrotransposon Gag like 10)
- RTN2 (reticulon 2)
- RUNDC1 (RUN domain containing 1)
- SEC24D (SEC24 homolog D, COPII component)
- SLC30A6 (solute carrier family 30 member 6)
- SNX2 (sorting nexin 2)
- TBC1D25 (TBC1 domain family member 25)
- TERF2 (telomeric repeat binding factor 2)
- TIMM50 (translocase of inner mitochondrial membrane 50)
- TIMM8A (translocase of inner mitochondrial membrane 8A)
- TIRAP (TIR domain containing adaptor protein)
- TMOD2 (tropomodulin 2)
- TRIM72 (tripartite motif containing 72)
- TRIP11 (thyroid hormone receptor interactor 11)
- ZDHHC21 (zDHHC palmitoyltransferase 21)
- ZNF101 (zinc finger protein 101)
- ZNF347 (zinc finger protein 347)
- ZNF517 (zinc finger protein 517)
- ZNF708 (zinc finger protein 708)
- ZNF724 (zinc finger protein 724)
- ZNF800 (zinc finger protein 800)

Weak evidence from HITS-CLIP, PMID 24906430 (1):
- ZNF670 (zinc finger protein 670)

Weak evidence from HITS-CLIP, PMID 27418678 (1):
SSTR2

Weak evidence from HITS-CLIP, PMID 28735896 (1):
- MAN2B2 (mannosidase alpha class 2B member 2)

Weak evidence from PAR-CLIP, PMID 20371350 (9):
- SLC30A7 (solute carrier family 30 member 7)
- KLHL15 (kelch like family member 15)
- SURF6 (surfeit 6)
- ZIK1 (zinc finger protein interacting with K protein 1)
- MACC1 (MET transcriptional regulator MACC1)
- ADAMTS18 (ADAM metallopeptidase with thrombospondin type 1 motif 18)
- MTRNR2L11 (MT-RNR2 like 11 (pseudogene))
- ADCY2 (adenylate cyclase 2)
- PAWR (pro-apoptotic WT1 regulator)

Weak evidence from PAR-CLIP, PMID 21572407 (6):
PPP2R5C, PDPK1, PAFAH1B2, PHF8, ARID5B, HS3ST1

Weak evidence from PAR-CLIP, PMID 22012620 (9):
- CNGB1 (cyclic nucleotide gated channel subunit beta 1)
- EYS (EGF-like photoreceptor maintenance factor)
- RAB32 (RAB32, member RAS oncogene family)
- CCR2 (C-C motif chemokine receptor 2)
- TIPARP (TCDD inducible poly(ADP-ribose) polymerase)
- TBPL2 (TATA-box binding protein like 2)
- MLEC (malectin)
- BAK1 (BCL2 antagonist/killer 1)
- TMED7 (transmembrane p24 trafficking protein 7)

Weak evidence from PAR-CLIP, PMID 22100165 (4):
- C2CD2 (C2 calcium dependent domain containing 2)
- MRPL3 (mitochondrial ribosomal protein L3)
- PAPOLG (poly(A) polymerase gamma)
- RNF152 (ring finger protein 152)

Weak evidence from PAR-CLIP, PMID 22291592 (1):
- RPS15A (ribosomal protein S15a)

Weak evidence from PAR-CLIP, PMID 23446348 (4):
- MTRNR2L1 (MT-RNR2 like 1 (pseudogene))
- MTRNR2L7 (MT-RNR2 like 7 (pseudogene))
- GAS2L3 (growth arrest specific 2 like 3)
- PEX26 (peroxisomal biogenesis factor 26)

Weak evidence from PAR-CLIP, PMID 23592263 (8):
- COL23A1 (collagen type XXIII alpha 1 chain)
- CYP1A1 (cytochrome P450 family 1 subfamily A member 1)
- HERPUD1 (homocysteine inducible ER protein with ubiquitin like domain 1)
- HIC2 (HIC ZBTB transcriptional repressor 2)
- HOXA3 (homeobox A3)
- PTCD3 (pentatricopeptide repeat domain 3)
- SLC47A1 (solute carrier family 47 member 1)
- SNRPD3 (small nuclear ribonucleoprotein D3 polypeptide)

Weak evidence from PAR-CLIP, PMID 24398324 (2):
PRICKLE2 VAV3

Weak evidence from PAR-CLIP, PMID 26701625 (3):
- ZNF669 (zinc finger protein 669)
- RSBN1L (round spermatid basic protein 1 like)
- MSX1 (msh homeobox 1)

Weak evidence from PAR-CLIP, PMID 27292025 (7):
- CCSER2 (coiled-coil serine rich protein 2)
- DAD1 (defender against cell death 1)
- PLEKHG2 (pleckstrin homology and RhoGEF domain containing G2)
- POLR1A (RNA polymerase I subunit A)
- SLC12A8 (solute carrier family 12 member 8)
- TACC2 (transforming acidic coiled-coil containing protein 2)
- TEDDM1 (transmembrane epididymal protein 1)
